AviG6, O-methyltransferase (MITE MITE0000003; uniprot Q93KV9, genpept AAK83186.1)

Organism: Streptomyces viridochromogenes Tue57
Cluster: avilamycin A, avilamycin C (MIBiG BGC0000026)
Cofactors: SAM

Reaction 1: methylation. AviG6 for methylation of the hydroxyl group at position 2 of the D-mannose moiety.
  COC[C@H]1O[C@@H](O[C@@H]2OC[C@@H]3O[C@]4(O[C@H]3[C@H]2OC(=O)C(C)C)O[C@H](C)[C@@](O)(C(C)=O)C2OCOC24)[C@@H](O)[C@@H](O)[C@@H]1O[C@@H]1O[C@H](C)[C@H](OC)[C@H](O[C@H]2C[C@@]3(C)OC4(C[C@H](O)[C@H](O[C@H]5C[C@@H](O)[C@H](OC(=O)c6c(C)c(Cl)c(O)c(Cl)c6OC)[C@@H](C)O5)[C@@H](C)O4)O[C@@H]3[C@@H](C)O2)[C@H]1O => COC[C@H]1O[C@@H](O[C@@H]2OC[C@@H]3O[C@]4(O[C@H]3[C@H]2OC(=O)C(C)C)O[C@H](C)[C@@](O)(C(C)=O)C2OCOC24)[C@@H](OC)[C@@H](O)[C@@H]1O[C@@H]1O[C@H](C)[C@H](OC)[C@H](O[C@H]2C[C@@]3(C)OC4(C[C@H](O)[C@H](O[C@H]5C[C@@H](O)[C@H](OC(=O)c6c(C)c(Cl)c(O)c(Cl)c6OC)[C@@H](C)O5)[C@@H](C)O4)O[C@@H]3[C@@H](C)O2)[C@H]1O
  reaction SMARTS: [#6:1]-[#8:2]-[#6:3]\[#6@@:4]1-[#6@@:40](/[#8:41]/[#6@:42]2-[#6@:93](\[#8:94])-[#6@@:49](/[#8:50]\[#6@@:51]3-[#8:92]-[#6@:90](\[#6:91])-[#6@@:89]4-[#6@@:53](-[#8:55]-[#6:56]5(-[#8:88]/4)-[#8:87]-[#6@:85](\[#6:86])-[#6@@:60](/[#8:61]\[#6@@:62]4-[#8:84]-[#6@:82](\[#6:83])-[#6@@:66](/[#8:67]-[#6:68](-[#6:70]6:[#6:79](-[#8:80]-[#6:81]):[#6:77](-[Cl:78]):[#6:75](-[#8:76]):[#6:73](-[Cl:74]):[#6:71]:6-[#6:72])=[#8:69])-[#6@:64](\[#8:65])-[#6:63]-4)-[#6@@:58](/[#8:59])-[#6:57]-5)(/[#6:54])-[#6:52]-3)-[#6@@:46](/[#8:47]-[#6:48])-[#6@@:44](/[#6:45])-[#8:43]-2)-[#6@:38](\[#8:39])-[#6@:36](\[#8:37])-[#6@:6](\[#8:7]/[#6@:8]2-[#6@:16](\[#8:17]-[#6:18](-[#6:20](-[#6:22])-[#6:21])=[#8:19])-[#6@:15]3-[#6@@:11](-[#8:12]/[#6@:13]4(-[#6:35]5-[#6:31](-[#8:32]-[#6:33]-[#8:34]-5)-[#6@@:26](-[#6:28](=[#8:30])-[#6:29])(/[#8:27])-[#6@@:24](/[#6:25])-[#8:23]-4)-[#8:14]\3)/[#6:10]-[#8:9]-2)-[#8:5]-1>>[#6:1]-[#8:2]-[#6:3]\[#6@@:4]1-[#6@@:40](/[#8:41]/[#6@:42]2-[#6@:93](\[#8:94])-[#6@@:49](/[#8:50]\[#6@@:51]3-[#8:92]-[#6@:90](\[#6:91])-[#6@@:89]4-[#6@@:53](-[#8:55]-[#6:56]5(-[#8:88]/4)-[#8:87]-[#6@:85](\[#6:86])-[#6@@:60](/[#8:61]\[#6@@:62]4-[#8:84]-[#6@:82](\[#6:83])-[#6@@:66](/[#8:67]-[#6:68](-[#6:70]6:[#6:79](-[#8:80]-[#6:81]):[#6:77](-[Cl:78]):[#6:75](-[#8:76]):[#6:73](-[Cl:74]):[#6:71]:6-[#6:72])=[#8:69])-[#6@:64](\[#8:65])-[#6:63]-4)-[#6@@:58](/[#8:59])-[#6:57]-5)(/[#6:54])-[#6:52]-3)-[#6@@:46](/[#8:47]-[#6:48])-[#6@@:44](/[#6:45])-[#8:43]-2)-[#6@:38](\[#8:39])-[#6@:36](\[#8:37]-[#6])-[#6@:6](\[#8:7]/[#6@:8]2-[#6@:16](\[#8:17]-[#6:18](-[#6:20](-[#6:21])-[#6:22])=[#8:19])-[#6@:15]3-[#6@@:11](-[#8:12]/[#6@:13]4(-[#6:35]5-[#6:31](-[#8:32]-[#6:33]-[#8:34]-5)-[#6@@:26](-[#6:28](=[#8:30])-[#6:29])(/[#8:27])-[#6@@:24](/[#6:25])-[#8:23]-4)-[#8:14]\3)/[#6:10]-[#8:9]-2)-[#8:5]-1
  evidence: Knock-out studies; doi:10.1016/j.chembiol.2004.08.016, doi:10.1016/S1074-5521(01)00040-0

References: doi:10.1016/j.chembiol.2004.08.016, doi:10.1016/S1074-5521(01)00040-0